lovastatin-niacin combination
Homo sapiens, Comparative Toxicogenomics Database, MeSH C451780

Lovastatin-niacin combination results in decreased expression of protein:
- CRP, LPA (PMID 11897208)
